MNXR154082: reaction in the MetaNetX namespace

Reaction: 6'-beta-carboxy-simvastatin-lactone form (MNXM744460) [side 1] = 6'-beta-carboxy-simvastatin-lactone form (MNXM744460) [side 2]
Mass and charge balanced. Transport between compartments.
Compounds:
- 6'-beta-carboxy-simvastatin-lactone form (MNXM744460; biggM:6csmv), C25H36O7, charge 0, SMILES CCC(C)(C)C(=O)OC1CC(C(=O)O)C=C2C=CC(C)C(CCC3CC(O)CC(=O)O3)C21

The same reaction in each source database:
- BiGG 6CSMVitr: 6'-beta-carboxy-simvastatin-lactone form [endoplasmic reticulum] = 6'-beta-carboxy-simvastatin-lactone form [cytosol]
- VMH 6CSMVitr: 6-beta-carboxy-simvastatin-lactone form [cytosol] => 6-beta-carboxy-simvastatin-lactone form [endoplasmic reticulum]
